GDP-D-alpha-D-octose (cpd34152) in ModelSEED biochemistry

formula C18H27N5O18P2, charge -2, mass 663.381; SMILES Nc1nc2c(ncn2[C@@H]2O[C@H](COP(=O)([O-])OP(=O)([O-])O[C@H]3O[C@H]([C@H](O)[C@H](O)CO)[C@@H](O)[C@H](O)[C@H]3O)[C@@H](O)[C@H]2O)c(=O)[nH]1; InChIKey LGMICPKJPOWWCA-VBMSAQGGSA-L

Synonyms: GDP-D-erythro-alpha-D-gluco-octose

MetaCyc CPD-17019

Formed in:
- methylthiolincosamide => GDP-D-alpha-D-octose (rxn46527)
- GTP + H+ + D-erythro-D-gluco-octose alpha-1-phosphate <=> PPi + GDP-D-alpha-D-octose (rxn46973)
- GDP-D-alpha-D-lincosamide => GDP-D-alpha-D-octose (rxn59440)